Glutathione biosynthesis in Ralstonia nicotianae (strain ATCC BAA-1114 / GMI1000) (Ralstonia solanacearum)

Class: Sulfur metabolism

Sub-pathway: glutathione from L-cysteine and L-glutamate
Step 2 of 2: Glutathione synthetase, gene gshB (RSc0345), UniProt P58579, EC 6.3.2.3
  gamma-L-glutamyl-L-cysteine + glycine + ATP = glutathione + ADP + phosphate + H(+) [RHEA:13557]
  Cofactors: Mg(2+), Mn(2+)
  Evidence for the pathway: by sequence model
